# slc27a1a, solute carrier family 27 (fatty acid transporter), member 1a (Danio rerio)

Lipid-related gene in the LIPID MAPS Proteome Database (LMP011928). Gene ID 541410. UniProt Q5BL26.

Synonyms: fc10e12; slc27a1; wu:fc10e12; zgc:101649
GO function: catalytic activity (IEA)
Domains: AMP-binding enzyme C-terminal domain; AMP-binding, conserved site; AMP-dependent synthetase/ligase